PSMD9: pathway-derived functional interactions
Reactome functional interaction network. Organism: Homo sapiens.

PSMD9 is acted on by [expression control] CTCF, MAX, MYC, USF1.
PSMD9 is functionally linked, without direction, to [same complex, shared input] PSMC3, PSMC6.
PSMD9 is functionally linked, without direction, to [shared input] ADRM1, PAAF1, PSMC1, PSMC2, PSMC4, PSMC5, PSMD1, PSMD10, PSMD2, PSMD5.